Organism: Prochlorococcus marinus (strain MIT 9312)

Sub-pathway: pyridoxine 5'-phosphate from D-erythrose 4-phosphate
Step 5 of 5: Pyridoxine 5'-phosphate synthase, gene pdxJ (PMT9312_1118), UniProt Q31AB8, EC 2.6.99.2
  3-amino-2-oxopropyl phosphate + 1-deoxy-D-xylulose 5-phosphate = pyridoxine 5'-phosphate + phosphate + 2 H2O + H(+) [RHEA:15265]
  Location: Cytoplasm
  Evidence for the pathway: by sequence model

Pathway: pyridoxine 5'-phosphate biosynthesis (cofactor biosynthesis) in Prochlorococcus marinus (strain MIT 9312).
